kanamycin B dioxygenase
EC 1.14.11.37
Class: Oxidoreductases > Acting on paired donors, with incorporation or reduction of molecular oxygen > With 2-oxoglutarate as one donor, and incorporation of one atom of oxygen into each donor
Systematic name: kanamycin-B,2-oxoglutarate:oxygen oxidoreductase (deaminating, 2'-hydroxylating)
Also called: kanJ (gene name)

## Reaction
- kanamycin B + 2-oxoglutarate + O2 = 2'-dehydrokanamycin A + succinate + NH3 + CO2

## Reactions in KEGG
- Kanamycin B + 2-Oxoglutarate + Oxygen <=> 2'-Dehydrokanamycin A + Succinate + Ammonia + CO2 (R10312)

## Substrates
- kanamycin B; 2-oxoglutarate; O2

## Products
- 2'-dehydrokanamycin A; succinate; NH3; CO2

## Pathways
- Neomycin, kanamycin and gentamicin biosynthesis (map00524)
- Biosynthesis of secondary metabolites (map01110)

## Comment
- Requires Fe2+ and ascorbate. Found in the bacterium Streptomyces kanamyceticus where it is involved in the conversion of the aminoglycoside antibiotic kanamycin B to kanamycin A.

## Orthologs
- kanamycin B dioxygenase (kanJ, kacB, K20574)

## History
- EC 1.14.11.37 created 2013, modified 2013

## References
- Sucipto H et al. The last step of kanamycin biosynthesis: unique deamination reaction catalyzed by the alpha-ketoglutarate-dependent nonheme iron dioxygenase KanJ and the NADPH-dependent reductase KanK. Angew Chem Int Ed Engl 51:3428-31 (2012) PMID:22374809
